Cul2 (MGI:MGI:1918995)
GO-CAM causal activity model. Organism: Mus musculus.

Annotated activities:
- Cul2 acts causally upstream of or within protein catabolic process [PMID 15601820]
- Cul2 has protein binding; input Htt [PMID 17500595]
- Cul2 has protein binding; input Vhl [PMID 15601820]
Other statements:
- Cul2 (located in nucleolus) [PMID 16129783]
- Cul2 (part of Cul2-RING ubiquitin ligase complex) [PMID 16129783]